MNXR99688: V3Fuc,III3Fuc-nLc6Cer exchange

Reaction: V3Fuc,III3Fuc-nLc6Cer (MNXM9221) [side 1] = V3Fuc,III3Fuc-nLc6Cer (MNXM9221) [side 2]
Mass and charge balanced. Transport between compartments.
Compounds:
- V3Fuc,III3Fuc-nLc6Cer (MNXM9221; biggM:fucfuc132galacglcgal14acglcgalgluside_hs)

The same reaction in each source database:
- BiGG EX_fucfuc132galacglcgal14acglcgalgluside_hs_e (V3Fuc,III3Fuc-nLc6Cer exchange): V3Fuc,III3Fuc-nLc6Cer [model boundary] = V3Fuc,III3Fuc-nLc6Cer [extracellular]
- BiGG FUCFUC132GALACGLCGAL14ACGLCGALGLUSIDEte (Blood group intracellular transport): V3Fuc,III3Fuc-nLc6Cer [cytosol] = V3Fuc,III3Fuc-nLc6Cer [extracellular]
- BiGG FUCFUC132GALACGLCGAL14ACGLCGALGLUSIDEtg (Blood group intracellular transport): V3Fuc,III3Fuc-nLc6Cer [cytosol] = V3Fuc,III3Fuc-nLc6Cer [Golgi]
